EC 6.3.5.4, asparagine synthase (glutamine-hydrolysing) (SABIO-RK enzyme)
Other names: L-aspartate:L-glutamine amido-ligase (AMP-forming); asparagine synthetase (glutamine-hydrolysing); glutamine-dependent asparagine synthetase; asparagine synthetase B; AS; AS-B
Class: Ligases > Forming carbon-nitrogen bonds > Carbon--nitrogen ligases with glutamine as amido-N-donor

Reactions measured:
- ATP + H2O + L-Aspartate + L-Glutamine <-> L-Asparagine + L-Glutamate + Diphosphate + AMP